# C1b-C2a:C1d-*:O1a-O0
KEGG reaction class RC00471 (atom-type changes at the reaction centre, the different atoms and the matched atoms)

Substrate-product pairs:
Formaldehyde / 2-Dehydropantoate

Reactions:
2-Dehydropantoate <=> 3-Methyl-2-oxobutanoic acid + Formaldehyde (R01216)
